Organism: Salmonella typhimurium (strain LT2 / SGSC1412 / ATCC 700720)

Sub-pathway: (R)-lactate from methylglyoxal
Step 1 of 2: Lactoylglutathione lyase, gene gloA (STM1435), UniProt P0A1Q2, EC 4.4.1.5
  (R)-S-lactoylglutathione = methylglyoxal + glutathione [RHEA:19069]
  Cofactors: Ni(2+)
  Function: Catalyzes the conversion of hemimercaptal, formed from methylglyoxal and glutathione, to S-lactoylglutathione.
Step 2 of 2: Hydroxyacylglutathione hydrolase, gene gloB (STM0261), UniProt Q8ZRM2, EC 3.1.2.6
  an S-(2-hydroxyacyl)glutathione + H2O = a 2-hydroxy carboxylate + glutathione + H(+) [RHEA:21864]
  Cofactors: Fe(2+), Zn(2+), Mn(2+)
  Function: Thiolesterase that catalyzes the hydrolysis of S-D-lactoyl-glutathione to form glutathione and D-lactic acid.

Pathway: methylglyoxal degradation (secondary metabolite metabolism) in Salmonella typhimurium (strain LT2 / SGSC1412 / ATCC 700720).
